Type: protein
Organism: Homo sapiens

Curated causal relations that act on it:
ABL1 (Tyrosine-protein kinase ABL1) up-regulates the activity of [this protein] by phosphorylation at Tyr150 (EVAEHVQyMAELIER).
  Evidence (PMID 24789045; Homo sapiens): Taken together, suggests that c-Abl binds and phosphorylates [this protein] on Y150 in G2/M/early G1 phases.

AURKA (Aurora kinase A) up-regulates the activity of [this protein] by phosphorylation at Thr25 (NSSVPRRtLKMIQPS).
  Evidence (PMID 23695679; Homo sapiens): Aurora-A controls pre-replicative complex assembly and DNA replication by stabilizing [this protein] in mitosis. Thr25 of [this protein] is phosphorylated by Aurora-A.

SPOP (Speckle-type POZ protein) down-regulates the activity of [this protein] by ubiquitination.
  Evidence (PMID 34599168; Homo sapiens, HEK-293 cell): SPOP promotes K27-linked non-degradative poly-ubiquitination of [this protein] at lysine residues 100 and 127. This poly-ubiquitination of [this protein] prevents DNA replication over-firing by indirectly blocking the association of Cdt1 with the MCM protein complex, an interaction required for DNA unwinding and replication.

Regulated entity: GMNN
Identifier: O75496
Protein name: Geminin